# Simplexvirus RNA-binding protein
KEGG ortholog K19438
Symbol: US11

[Pathways]
  Herpes simplex virus 1 infection (map05168)

[Networks]
  Herpes simplex virus 1 (HSV-1) (nt06168)
  RLR signaling (nt06519)
  NLR signaling (nt06521)
  HSV US11 to RIG-I-like receptor signaling pathway (N00565)
  HSV US11 to PKR-eIF2alpha signaling pathway (N00573)
  HSV US11 to oligoadenylate synthetase (OAS)/RNase L pathway (N00574)

[Functional classification]
  KEGG Orthology (KO) > Brite Hierarchies > Viral protein families > Viral proteins
  Viral proteins > dsDNA viruses > Human herpes simplex virus 1/2

[References]
  Xing J et al. Herpes simplex virus 1 tegument protein US11 downmodulates the RLR signaling pathway via direct interaction with RIG-I and MDA-5. J Virol 86:3528-40 (2012) doi:10.1128/JVI.06713-11
